Organism: Edwardsiella ictaluri (strain 93-146)

Sub-pathway: CO(2) and NH(3) from urea (urease route)
Step 1 of 1: Urease subunit gamma, gene ureA (NT01EI_2063), UniProt C5BDC2, EC 3.5.1.5
  urea + 2 H2O + H(+) = hydrogencarbonate + 2 NH4(+) [RHEA:20557]
  Location: Cytoplasm
  Evidence for the pathway: by sequence model
Step 1 of 1: Urease subunit alpha, gene ureC (NT01EI_2061), UniProt C5BBR6, EC 3.5.1.5
  urea + 2 H2O + H(+) = hydrogencarbonate + 2 NH4(+) [RHEA:20557]
  Cofactors: Ni cation
  Location: Cytoplasm
  Evidence for the pathway: by sequence model

Pathway: urea degradation (nitrogen metabolism) in Edwardsiella ictaluri (strain 93-146).
